Organism: Chlorobaculum parvum (strain DSM 263 / NCIMB 8327) (Chlorobium vibrioforme subsp. thiosulfatophilum)

Sub-pathway: malonyl-CoA from acetyl-CoA
Step 1 of 1: Acetyl-coenzyme A carboxylase carboxyl transferase subunit alpha, gene accA (Cpar_1877), UniProt B3QQR6, EC 2.1.3.15
  N(6)-carboxybiotinyl-L-lysyl-[protein] + acetyl-CoA = N(6)-biotinyl-L-lysyl-[protein] + malonyl-CoA [RHEA:54728]
  Location: Cytoplasm
  Function: Component of the acetyl coenzyme A carboxylase (ACC) complex. First, biotin carboxylase catalyzes the carboxylation of biotin on its carrier protein (BCCP) and then the CO(2) group is transferred by the carboxyltransferase to acetyl-CoA to form malonyl-CoA.
  Evidence for the pathway: by sequence model
Step 1 of 1: Acetyl-coenzyme A carboxylase carboxyl transferase subunit beta, gene accD (Cpar_0403), UniProt B3QL38, EC 2.1.3.15
  N(6)-carboxybiotinyl-L-lysyl-[protein] + acetyl-CoA = N(6)-biotinyl-L-lysyl-[protein] + malonyl-CoA [RHEA:54728]
  Cofactors: Zn(2+)
  Location: Cytoplasm
  Evidence for the pathway: by sequence model

Pathway: malonyl-CoA biosynthesis (lipid metabolism) in Chlorobaculum parvum (strain DSM 263 / NCIMB 8327) (Chlorobium vibrioforme subsp. thiosulfatophilum).
